Pathway: NAD(+) biosynthesis
Organism: Neisseria gonorrhoeae (strain ATCC 700825 / FA 1090)

Class: Cofactor biosynthesis

Sub-pathway: nicotinate D-ribonucleotide from nicotinate
Step 1 of 1: Nicotinate phosphoribosyltransferase, gene pncB (NGO_0962), UniProt Q5F836, EC 6.3.4.21
  5-phospho-alpha-D-ribose 1-diphosphate + nicotinate + ATP + H2O = nicotinate beta-D-ribonucleotide + ADP + phosphate + diphosphate [RHEA:36163]
  Function: Catalyzes the synthesis of beta-nicotinate D-ribonucleotide from nicotinate and 5-phospho-D-ribose 1-phosphate at the expense of ATP.
  Evidence for the pathway: by sequence model

Sub-pathway: deamido-NAD(+) from nicotinate D-ribonucleotide
Step 1 of 1: Probable nicotinate-nucleotide adenylyltransferase, gene nadD (NGO_2080), UniProt Q5F556, EC 2.7.7.18
  nicotinate beta-D-ribonucleotide + ATP + H(+) = deamido-NAD(+) + diphosphate [RHEA:22860]
  Evidence for the pathway: by sequence model

Sub-pathway: quinolinate from iminoaspartate
Step 1 of 1: Quinolinate synthase, gene nadA (NGO_1567), UniProt Q5F6I7, EC 2.5.1.72
  iminosuccinate + dihydroxyacetone phosphate => quinolinate + phosphate + 2 H2O + H(+) [RHEA:25888]
  Cofactors: [4Fe-4S] cluster
  Location: Cytoplasm
  Function: Catalyzes the condensation of iminoaspartate with dihydroxyacetone phosphate to form quinolinate.
  Evidence for the pathway: by sequence model
